Reaction: Duroquinol + NADP(+) = duroquinone + H(+) + NADPH
Mass and charge balanced.
Compounds:
- Duroquinol (MNXM167675; sabiorkM:25915), C10H14O2, charge 0, SMILES CC1=C(C)C(O)C(C)=C(C)C1=O
- NADP(+) (MNXM5; chebi:58349), C21H25N7O17P3, charge -3, SMILES NC(=O)C1=CC=C[N+]([C@@H]2O[C@H](COP(=O)([O-])OP(=O)([O-])OC[C@H]3O[C@@H](N4C=NC5=C4N=CN=C5N)[C@H](OP(=O)([O-])[O-])[C@@H]3O)[C@@H](O)[C@H]2O)=C1
- duroquinone (MNXM17440; chebi:42023), C10H12O2, charge 0, SMILES CC1=C(C)C(=O)C(C)=C(C)C1=O
- H(+) (MNXM1; mnx:PROTON), H, charge 1, SMILES [H+]
- NADPH (MNXM738702; chebi:57783), C21H26N7O17P3, charge -4, SMILES NC(=O)C1=CN([C@@H]2O[C@H](COP(=O)([O-])OP(=O)([O-])OC[C@H]3O[C@@H](N4C=NC5=C4N=CN=C5N)[C@H](OP(=O)([O-])[O-])[C@@H]3O)[C@@H](O)[C@H]2O)C=CC1

The same reaction in each source database:
- SABIO-RK: H+ + NADPH + Duroquinone = NADP+ + Duroquinol

Names: prostaglandin-F synthase; 3alpha-hydroxysteroid 3-dehydrogenase (Si-specific)
EC numbers: 1.1.1.188 (prostaglandin-F synthase); 1.1.1.50 (3alpha-hydroxysteroid 3-dehydrogenase (Si-specific))
Source identifiers: SABIO-RK 10081
MetaNetX MNXR129423
